PTPN20 (protein tyrosine phosphatase, non-receptor type 20B)
Signalling relations curated in SPIKE. Organism: Homo sapiens.

- Upstream: ATM regulates (effect not stated) PTPN20 by phosphorylation [Matsuoka 2007, PMID 17525332]